Pathway figure: Wnt/Ca2+pathway
Paper: Wnt Signaling: Role in Regulation of Haematopoiesis. Ram Babu Undi, et al. Indian J Hematol Blood Transfus. 2016 Jun;32(2):123-134. PMC4789002, Fig. 5
Candidate Homo sapiens genes, from OCR of the figure and alias matching: PLCZ1, PLCD4, CAMK1G, DVL3, PLCG2, PLCD1, PRKCG, CAMK2B, CAMK2D, PLCG1, WNT3A, DVL2, CAMK1D, CAMK2A, WNT7A, WNT7B, WNT8A, WNT6, PRKCE, WNT10B, PRKCH, CAMK4, WNT5B, PLCB1, DVL1, WNT1, PLCE1, PRKD3, PRKCA, PRKCB, PRKCD, WNT8B, WNT11, CAMK2G, CAMK1, PLCB2, PLCD3, PRKCZ, WNT2, WNT9A, PLCB3, PLCB4, WNT2B, PRKCQ, WNT16, WNT4, WNT10A, WNT3, WNT5A, PRKCI, WNT9B

Caption: Wnt/Ca2+pathway. Non-canonical Wnt pathway—Wnt/Ca2+pathway is activated upon Wnt ligation which leads to increase in intracellular calcium level. This pathway involves the activation of PLC through trimeric G protein which hydrolyses membrane phospholipids to di-acyl glycerol (DAG) and inositol 1,4,5-triphosphate (IP3). IP3 induces the release of calcium from endoplasmic reticulum and this in turn activates PKC
